epsilon-Caprolactam
KEGG compound C06593

[Properties]
  Formula: C6H11NO
  Exact mass: 113.0841
  Mol weight: 113.16

[Reactions]
  epsilon-Caprolactam + H2O <=> 6-Aminohexanoate (R05356, EC 3.5.2.-)

[Pathways]
  Caprolactam degradation (map00930)
  Metabolic pathways (map01100)
  Microbial metabolism in diverse environments (map01120)

[Cross-references]
  CAS: 105-60-2
  PubChem: 8819
  ChEBI: 28579
  KNApSAcK: C00000318
  PDB-CCD: ICC[PDBj]
  J-GLOBAL: J3.605F
